Data on one enzyme class from the literature (BRENDA) (part 3 of 4)

Source tissue:
- A-549 cell; Homo sapiens [Ward 2020]
- adrenocortical carcinoma cell; Homo sapiens [Chortis 2018]
- brain; Mus musculus [Francisco 2018]
- CFBE41o- cell; Homo sapiens [Favia 2021]
- endothelial cell; Homo sapiens [Rao 2020]
- heart; Oncorhynchus mykiss [Sharaf 2017]
- liver; Oncorhynchus mykiss, Mus musculus [Sharaf 2017, Navarro 2017]
- lung; Homo sapiens, Mus musculus [Ward 2020]
- NCI-H1299 cell; Homo sapiens [Ward 2020]
- NCI-H2009 cell; Homo sapiens [Ward 2020]
- NCI-H295R cell; Homo sapiens [Chortis 2018]
- NCI-H441 cell; Homo sapiens [Ward 2020]
- non-small cell lung cancer cell; Mus musculus [Ward 2020]
- pancreatic islet; Mus musculus [Santos 2017]
- PC-9 cell; Homo sapiens [Ward 2020]
- peripheral blood mononuclear cell; Homo sapiens [McCambridge 2019]
- skeletal muscle; Mus musculus [Figueira 2021]

Variants:
- properties of a variety of mutant enzymes containing modified conserved and semiconserved basic and acidic residues in the beta subunit; Escherichia coli [Hu 1999]
- A246C (reverse activity stronger affected than cyclic activity); Escherichia coli [Karlsson 2003]
- A253C (reverse activity stronger affected than cyclic activity); Escherichia coli [Karlsson 2003]
- A348C (mutation introduced into a cysteine-free mutant enzyme, mutant shows markedly reduced activity); Escherichia coli [Fjellström 1999]
- A390C (mutation introduced into a cysteine-free mutant enzyme); Escherichia coli [Fjellström 1999]
- A398C (the mutant with wild type activity shows increased ratios between the rates of the forward and reverse reactions, thus approaching that of the wild type enzyme); Escherichia coli [Johansson 2002]
- A432C (mutation in domain III, reverse reaction in the presence of domain I from R. rubrum, 150% higher reaction rate than wild-type domain III/R. rubrum domain I mixture); Escherichia coli [Bergkvist 2000]
- A432C (the mutant shows increased ratios between the rates of the forward and reverse reactions, thus approaching that of the wild type enzyme); Escherichia coli [Johansson 2002]
- C292T/C339T/C395S/C397T/C435S (cysteine of the alpha subunits replaced, similar activity as wild-type); Escherichia coli [Meuller 1997]
- C292T/C339T/C395S/C397T/C435S/C147S/C260S (all 7 cysteines of the enzyme, 5 localized in the alpha subunit and 2 in the beta subunit, are replaced, the cysteine-free mutant shows about 5fold more activity in the reduction of acetylpyridine adenine dinucleotide by NADH than wild-type, the cyclic reduction of acetylpyridine adenine dinucleotide by NADH via NADPH is 2-2.5fold more activ); Escherichia coli [Meuller 1997]
- D135N (mutation has no effect in binding affinity of either NAD+ or NADH); Rhodospirillum rubrum [Brondijk 2006]
- D135N (the mutant shows reduced activity compared to the wild type enzyme); Rhodospirillum rubrum [Brondijk 2006]
- D213K (mutation in domain II); Escherichia coli [Bragg 2000]
- D213R (mutation in domain II); Escherichia coli [Bragg 2000]
- D238C (reverse activity stronger affected than cyclic activity); Escherichia coli [Karlsson 2003]
- D392C (the mutant shows increased ratios between the rates of the forward and reverse reactions, thus approaching that of the wild type enzyme); Escherichia coli [Johansson 2002]
- D401E (mutation in beta subunit); Escherichia coli [Hu 1999]
- D401G (mutation in beta subunit); Escherichia coli [Hu 1999]
- D401V (mutation in beta subunit); Escherichia coli [Hu 1999]
- E124C (domian dII, strongly reduced reverse activity, no effect on cyclic activity); Escherichia coli [Althage 2004]
- E155W (dIII domain); Rhodospirillum rubrum [van Boxel 2003]
- E155W (dIII domain, catalytic properties are similar to the wild type dIII); Rhodospirillum rubrum [Rodrigues 2002]
- E155W (mutant of the NADP(H)-binding component); Rhodospirillum rubrum [Rodrigues 2001]
- E155W (mutation in domain III, similar catalytic activities as wild-type, used for tryptophan fluorescence measurements); Rhodospirillum rubrum [Rodrigues 2001]
- E155W (the mutant shows reduced activity compared to the wild type enzyme); Rhodospirillum rubrum [Brondijk 2006]
- E155W (the mutant shows wild type activity); Rhodospirillum rubrum [Huxley 2011]
- E155W/G173C (dIII domain, catalytic properties are similar to the wild type dIII, increased rate of reverse reaction); Rhodospirillum rubrum [Rodrigues 2002]
- E155W/R165A (the mutations mutation do not significantly affect catalytic activity); Rhodospirillum rubrum [Huxley 2011]
- E413D (mutation in beta subunit); Escherichia coli [Hu 1999]
- E413G (mutation in beta subunit); Escherichia coli [Hu 1999]
- E413V (mutation in beta subunit); Escherichia coli [Hu 1999]
- G132A (in domain dII, no effect on wild type reverse activity); Escherichia coli [Yamaguchi 2003]
- G138A (in domain dII, 57% of wild type reverse activity); Escherichia coli [Yamaguchi 2003]
- G226A (in domain dII, 50% of wild type reverse activity); Escherichia coli [Yamaguchi 2003]
- G233A (in domain dII, 49% of wild type reverse activity); Escherichia coli [Yamaguchi 2003]
- G245A (in domain dII, no effect of wild type reverse activity); Escherichia coli [Yamaguchi 2003]
- G245C (24% of reverse activity); Escherichia coli [Karlsson 2003]
- G245L (52% of cyclic activity); Escherichia coli [Karlsson 2003]
- G245L (the mutation leads to a general inhibition of all enzyme activities); Escherichia coli [Karlsson 2003]
- G249A (in domain dII, 79% wild type reverse activity); Escherichia coli [Yamaguchi 2003]
- G249C (40% of reverse activity); Escherichia coli [Karlsson 2003]
- G249L (48% of cyclic activity); Escherichia coli [Karlsson 2003]
- G249L (70% of reverse activity); Escherichia coli [Karlsson 2003]
- G249L (the mutation leads to a general inhibition of all enzyme activities); Escherichia coli [Karlsson 2003]
- G252A (in domain dII, 2.6% of wild type reverse activity); Escherichia coli [Yamaguchi 2003]
- G252C (in domain dII, 1.9% of wild type reverse activity); Escherichia coli [Yamaguchi 2003]
- G252C (less than 5% of reverse activity); Escherichia coli [Karlsson 2003]
- G252L (13% of cyclic activity); Escherichia coli [Karlsson 2003]
- G252L (the mutation leads to a general inhibition of all enzyme activities); Escherichia coli [Karlsson 2003]
- G252S (in domain dII, 2.4% of wild type reverse activity); Escherichia coli [Yamaguchi 2003]
- G252T (in domain dII, 2.3% of wild type reverse activity); Escherichia coli [Yamaguchi 2003]
- G252V (in domain dII, 2.5% of wild type reverse activity); Escherichia coli [Yamaguchi 2003]
- G408C (the mutant with wild type activity shows increased ratios between the rates of the forward and reverse reactions, thus approaching that of the wild type enzyme); Escherichia coli [Johansson 2002]
- G430C (mutation in domain III, reverse reaction in the presence of domain I from R. rubrum, 850% higher reaction rate than wild-type domain III/R. rubrum domain I mixture); Escherichia coli [Bergkvist 2000]
- G430C (the mutant shows increased ratios between the rates of the forward and reverse reactions, thus approaching that of the wild type enzyme); Escherichia coli [Johansson 2002]
- G476C (domian dII, little effect on activity); Escherichia coli [Althage 2004]
- G95A (in domain dII, 56% of wild type reverse activity); Escherichia coli [Yamaguchi 2003]
- H91C (the mutant of the beta subunit is unable to undergo the conformational change that occurs on binding of the substrates NADP+ or NADPH. The mutant retains 12% of the hydride transfer activity while proton translocation is reduced to 7% compared to the wild type enzyme); Escherichia coli [Glavas 1995]
- H91D (the mutant of the beta subunit retains 15% of the hydride transfer activity while proton translocation is reduced to 9% compared to the wild type enzyme); Escherichia coli [Glavas 1995]
- H91E (mutation in beta subunit); Escherichia coli [Hu 1999]
- H91K (mutation in beta subunit); Escherichia coli [Hu 1999]
- H91K (mutation in domain II, leads to occlusion of NADP(H) at the NADP(H)-binding site of domain III); Escherichia coli [Bragg 2000]
- H91K (the mutant of the beta subunit is present in the NADP(H)-induced conformation even in the absence of these substrates. The mutant retains 4% of the hydride transfer activity while proton translocation is reduced to 20% compared to the wild type enzyme); Escherichia coli [Glavas 1995]
- H91N (the mutant of the beta subunit retains 80% of the hydride transfer activity while proton translocation is reduced to 7% compared to the wild type enzyme); Escherichia coli [Glavas 1995]
- H91R (mutation in domain II, leads to occlusion of NADP(H) at the NADP(H)-binding site of domain III); Escherichia coli [Bragg 2000]
- H91S (the mutant of the beta subunit is unable to undergo the conformational change that occurs on binding of the substrates NADP+ or NADPH. The mutant retains 19% of the hydride transfer activity while proton translocation is reduced to 11% compared to the wild type enzyme); Escherichia coli [Glavas 1995]
- H91T (the mutant of the beta subunit is unable to undergo the conformational change that occurs on binding of the substrates NADP+ or NADPH. The mutant retains 11% of the hydride transfer activity while proton translocation is reduced to 8% compared to the wild type enzyme); Escherichia coli [Glavas 1995]
- I258C (reverse activity stronger affected than cyclic activity); Escherichia coli [Karlsson 2003]
- I406C (the mutant with 450% of wild type activity shows increased ratios between the rates of the forward and reverse reactions, thus approaching that of the wild type enzyme); Escherichia coli [Johansson 2002]
- K416G (mutation in beta subunit); Escherichia coli [Hu 1999]
- K424C (mutation introduced into a cysteine-free mutant enzyme, mutant shows markedly reduced activity); Escherichia coli [Fjellström 1999]
- K424G (mutation in beta subunit); Escherichia coli [Hu 1999]
- K424R (mutation in beta subunit); Escherichia coli [Hu 1999]
- K452D (mutation in beta subunit); Escherichia coli [Hu 1999]
- K452G (mutation in beta subunit); Escherichia coli [Hu 1999]
- L240C (reverse activity stronger affected than cyclic activity); Escherichia coli [Karlsson 2003]
- L241C (reverse activity stronger affected than cyclic activity); Escherichia coli [Karlsson 2003]
- L254C (reverse activity stronger affected than cyclic activity); Escherichia coli [Karlsson 2003]
- L255C (reverse activity stronger affected than cyclic activity); Escherichia coli [Karlsson 2003]
- M239F (the Km for APAD+ during reverse transhydrogenation is 6fold greater compared to the wild type. Cyclic transhydrogenation (in membranes and the recombinant system) is substantially more inhibited (84%) than either forward or reverse transhydrogenation); Rhodospirillum rubrum [Grimley 1997]
- M259C (21% of reverse activity, 215% of cyclic activity); Escherichia coli [Karlsson 2003]
- M293I (the Km for APAD+ during reverse transhydrogenation is 5fold greater compared to the wild type. Cyclic transhydrogenation (in membranes and the recombinant system) is substantially more inhibited (70%) than either forward or reverse transhydrogenation); Rhodospirillum rubrum [Grimley 1997]
- M409C (the mutant with 75% of wild type activity shows increased ratios between the rates of the forward and reverse reactions, thus approaching that of the wild type enzyme); Escherichia coli [Johansson 2002]
- N222K (mutation in domain II, leads to occlusion of NADP(H) at the NADP(H)-binding site of domain III); Escherichia coli [Bragg 2000]
- N222R (mutation in domain II, leads to occlusion of NADP(H) at the NADP(H)-binding site of domain III); Escherichia coli [Bragg 2000]
- N238C (reverse activity stronger affected than cyclic activity); Escherichia coli [Karlsson 2003]
- Q132N (dI domain, no cyclic transhydrogenation activity in mixtures of domain dIII with the dI mutant, mutation has little effect on the NADH binding affinity); Rhodospirillum rubrum [van Boxel 2003]
- Q132N (the mutant shows reduced activity compared to the wild type enzyme); Rhodospirillum rubrum [Brondijk 2006]
- R127A (mutation strongly inhibits the rate of transhydrogenation and alters the nucleotide-binding properties of the dI protein. When dIR127A is reconstituted into the intact enzyme in membranes, transhydrogenation rates are negligible. dI is the NAD(H)-binding component of the transhydrogenase); Rhodospirillum rubrum [Brondijk 2006]
- R127A (the mutant shows reduced activity compared to the wild type enzyme); Rhodospirillum rubrum [Brondijk 2006]
- R127M (mutation strongly inhibits the rate of transhydrogenation and alters the nucleotide-binding properties of the dI protein. When dIR127M is reconstituted into the intact enzyme in membranes, transhydrogenation rates are negligible. dI is the NAD(H)-binding component of the transhydrogenase); Rhodospirillum rubrum [Brondijk 2006]
- R127M (the mutant shows reduced activity compared to the wild type enzyme); Rhodospirillum rubrum [Brondijk 2006]
- R165A (a higher concentration of the nucleotide is needed to achieve the half-maximal rate compared to with the wild type protein); Rhodospirillum rubrum [Huxley 2011]
- R425C (mutation in domain III, reverse reaction in the presence of domain I from R. rubrum, 425% higher reaction rate than wild-type domain III/R. rubrum domain I mixture); Escherichia coli [Bergkvist 2000]
- R425C (mutation introduced into a cysteine-free mutant enzyme, mutant shows markedly reduced activity); Escherichia coli [Fjellström 1999]
- R425E (mutation in beta subunit); Escherichia coli [Hu 1999]
- R425G (mutation in beta subunit); Escherichia coli [Hu 1999]
- R425K (mutation in beta subunit); Escherichia coli [Hu 1999]
- S105C (domian dII, significantly reduced activity); Escherichia coli [Althage 2004]
- S135A (mutation has no effect in binding affinity of either NAD+ or NADH); Rhodospirillum rubrum [Brondijk 2006]
- S138A (the mutant shows reduced activity compared to the wild type enzyme); Rhodospirillum rubrum [Brondijk 2006]
- S183C (domian dII, significantly reduced activity); Escherichia coli [Althage 2004]
- S237C (domian dII, slightly reduced reverse activity, no efect on cyclic activity); Escherichia coli [Althage 2004]
- S250C (strongly increased reverse and cyclic activity); Escherichia coli [Karlsson 2003]
- S250C (the mutation leads to enhanced activities of all enzyme activities); Escherichia coli [Karlsson 2003]
- S251C (strongly increased reverse and cyclic activity); Escherichia coli [Karlsson 2003]
- S251C (the mutation leads to enhanced activities of all enzyme activities); Escherichia coli [Karlsson 2003]
- S256C (the mutation leads to enhanced activities of all enzyme activities); Escherichia coli [Karlsson 2003]
- S2C (domian dII, no effect on activity); Escherichia coli [Althage 2004]
- S404C (the mutant with 75% of wild type activity shows increased ratios between the rates of the forward and reverse reactions, thus approaching that of the wild type enzyme); Escherichia coli [Johansson 2002]
- T214A (mutation in chain B, 3-5% residual activity); Thermus thermophilus [Padayatti 2017]
- T214A (the mutant shows 5% or less of wild type activity); Thermus thermophilus [Murphy 2015]
- T244C (reverse activity stronger affected than cyclic activity); Escherichia coli [Karlsson 2003]
- T393C (mutation in domain III, reverse reaction in the presence of domain I from R. rubrum, 175% higher reaction rate than wild-type domain III/R. rubrum domain I mixture); Escherichia coli [Bergkvist 2000]
- T393C (the mutant shows increased ratios between the rates of the forward and reverse reactions, thus approaching that of the wild type enzyme); Escherichia coli [Johansson 2002]
- T54C (domian dII, significantly reduced activity); Escherichia coli [Althage 2004]
- V243C (reverse activity stronger affected than cyclic activity); Escherichia coli [Karlsson 2003]
- V248C (reverse activity stronger affected than cyclic activity); Escherichia coli [Karlsson 2003]
- V411C (the mutant with 125% of wild type activity shows increased ratios between the rates of the forward and reverse reactions, thus approaching that of the wild type enzyme); Escherichia coli [Johansson 2002]
- W72F (the mutant shows wild type activity); Rhodospirillum rubrum [Huxley 2011]
- Y146A (mutation in component dI that binds NADH. dI.Y146A more readily dissociates into monomers than wild-type dI. dI.Y146A monomers bind NADH much more weakly than dimers. dI.Y146A reconstitutes activity to dI-depleted membranes in its dimeric form but not in its monomeric form); Rhodospirillum rubrum [Obiozo 2007]
- Y146A (the mutant binds NADH much more weakly than the wild type enzyme); Rhodospirillum rubrum [Obiozo 2007]
- Y146F (mutation in component dI that binds NADH. Wild-type dI and dI.Y146F reconstituted activity to dI-depleted membranes with similar characteristics); Rhodospirillum rubrum [Obiozo 2007]
- Y146F (the mutant shows wild type NADH binding ability); Rhodospirillum rubrum [Obiozo 2007]
- Y171W (mutation in domain III, similar catalytic activities as wild-type, used for tryptophan fluorescence measurements); Rhodospirillum rubrum [Rodrigues 2001]
- Y171W (the mutant shows wild type activity); Rhodospirillum rubrum [Rodrigues 2001]
- Y257C (reverse activity stronger affected than cyclic activity); Escherichia coli [Karlsson 2003]
- Y431C (the mutant with 450% of wild type activity shows increased ratios between the rates of the forward and reverse reactions, thus approaching that of the wild type enzyme); Escherichia coli [Johansson 2002]

Subunits:
- the protein has three components: dI binds NADH, dIII binds NADP+, and dII spans the membrane. Transhydrogenase is a dimer of two dI-dII-dIII monomers. The two catalytic sites alternate during turnover; Rhodospirillum rubrum [Obiozo 2007]
- x * 110000, calculated from sequence; Hymenolepis diminuta [Fu 2019]
- x * 53000 + x * 48000, SDS-PAGE; Rhodobacter capsulatus [Lever 1991]
- x * 56000, SDS-PAGE of subunit PntA; Synechocystis sp. PCC 6803 [Kaemaeraeinen 2017]
- dimer (2 * 40300, calculated from amino acid sequence); Rhodospirillum rubrum [Obiozo 2007]
- dimer (isolated dI domains); Escherichia coli, Rhodospirillum rubrum [Oswald 2004, Sundaresan 2005]
- dimer (monomer composed of three domains dI, dII, and dIII); Rhodospirillum rubrum, Homo sapiens [Mather 2004]
- dimer (monomer composed of three domians: dI, dII, and dIII); Escherichia coli [Karlsson 2003]
- dimer (monomers composed of three domains, dI, dII, and dIII); Escherichia coli, Rhodospirillum rubrum [Jackson 2003]
- dimer (monomers consist of three domains dI, dII, and dIII located on two separate polypeptide chains); Escherichia coli [Althage 2004]
- dimer (monomers consist of three domians: dI, dII, and dIII); Rhodospirillum rubrum [Rodrigues 2002]
- heterodimer (1 * 47800 + 1 * 14900, SDS-PAGE); Rhodospirillum rubrum [Bizouarn 1997]
- heterodimer (1 * 50000 + 1 * 47000, SDS-PAGE); Escherichia coli [Clarke 1985a, Clarke 1985b]
- heterodimer (1 * 50000 + 1 * 48000, SDS-PAGE); Escherichia coli [Jackson 1991]
- heterodimer (1 * 54000 + 1 * 49000, SDS-PAGE); Escherichia coli [Hutton 1994]
- heterotetramer (2 * 54000 + 2 * 48000, SDS-PAGE); Escherichia coli [Bizouarn 2000]
- homodimer (2 * 40000, SDS-PAGE); Rhodospirillum rubrum [Brondijk 2006]
- tetramer (domain I, i.e. alpha1 to alpha404, and III i.e. beta260 to beta462, are exposed to the cytosol and contain the binding sites for NAD(H) and NAD(P)H, respectively, domain II, i.e. alpha405 to alpha 510, spans the membrane); Escherichia coli [Fjellström 1999]
- trimer (dI2dIII trimers formed in mixtures of recombinant dI and dIII domains); Escherichia coli, Rhodospirillum rubrum [Jackson 2003, Sundaresan 2005]
- trimer (dimer of domain I combined with a domain III monomer, deduced from crystal structure); Rhodospirillum rubrum [Cotton 2001]
- trimer (mixture of isolated domains dI and dIII forms dI2dIII trimers, formation of trimers also with Q132N mutant dI domain); Rhodospirillum rubrum [van Boxel 2003]

Molecular weight:
- 14900 Da (1 * 47800 + 1 * 14900, SDS-PAGE); Rhodospirillum rubrum [Bizouarn 1997]
- 40000 Da (2 * 40000, SDS-PAGE); Rhodospirillum rubrum [Brondijk 2006]
- 40300 Da (2 * 40300, calculated from amino acid sequence); Rhodospirillum rubrum [Obiozo 2007]
- 47000 Da (1 * 50000 + 1 * 47000, SDS-PAGE); Escherichia coli [Clarke 1985a, Clarke 1985b]
- 47800 Da (1 * 47800 + 1 * 14900, SDS-PAGE); Rhodospirillum rubrum [Bizouarn 1997]
- 48000 Da (1 * 50000 + 1 * 48000, SDS-PAGE); Escherichia coli [Jackson 1991]
- 48000 Da (2 * 54000 + 2 * 48000, SDS-PAGE); Escherichia coli [Bizouarn 2000]
- 48000 Da (x * 53000 + x * 48000, SDS-PAGE); Rhodobacter capsulatus [Lever 1991]
- 49000 Da (1 * 54000 + 1 * 49000, SDS-PAGE); Escherichia coli [Hutton 1994]
- 50000 Da (1 * 50000 + 1 * 47000, SDS-PAGE); Escherichia coli [Clarke 1985a, Clarke 1985b]
- 50000 Da (1 * 50000 + 1 * 48000, SDS-PAGE); Escherichia coli [Jackson 1991]
- 53000 Da (x * 53000 + x * 48000, SDS-PAGE); Rhodobacter capsulatus [Lever 1991]
- 54000 Da (1 * 54000 + 1 * 49000, SDS-PAGE); Escherichia coli [Hutton 1994]
- 54000 Da (2 * 54000 + 2 * 48000, SDS-PAGE); Escherichia coli [Bizouarn 2000]
- 84000 Da (gel filtration); Rhodospirillum rubrum [Obiozo 2007]

Enzyme: EC 7.1.1.1: proton-translocating NAD(P)+ transhydrogenase.

References:
[Jackson 1991] Jackson, J.B.; Lever, T.M.; Rydström, J.; Persson, B.; Carlenor, E. Proton-translocating transhydrogenase from photosynthetic bacteria (1991), Biochem. Soc. Trans., 19, 573-575.
[Lever 1991] Lever, R.M.; Palmer, T.; Cunningham, I.J.; Cotton, N.P.J.; Jackson, J.B. Purification and properties of the H(+)-nicotinamide nucleotide transhydrogenase from Rhodobacter capsulatus (1991), Eur. J. Biochem., 197, 247-255.
[Clarke 1985a] Clarke, D.M.; Bragg, P.D. Purification and properties of reconstitutively active nicotinamide nucleotide transhydrogenase of Escherichia coli (1985), Eur. J. Biochem., 149, 517-523.
[Clarke 1985b] Clarke, D.M.; Bragg, P.D. Cloning and expression of the transhydrogenase gene of Escherichia coli (1985), J. Bacteriol., 162, 367-373.
[Meuller 1997] Meuller, J.; Zhang, J.; Hou, C.; Bragg, P.D.; Rydstrom, J. Properties of a cysteine-free proton-pumping nicotinamide nucleotide transhydrogenase (1997), Biochem. J., 324, 681-687.
[Fjellström 1999] Fjellström, O.; Axelsson, M.; Bizouarn, T.; Hu, X.; Johansson, C.; Meuller, J.; Rydström, J. Mapping of residues in the NADP(H)-binding site of proton-translocating nicotinamide nucleotide transhydrogenase from Escherichia coli (1999), J. Biol. Chem., 274, 6350-6359.
[Hu 1999] Hu, X.; Zhang, J.; Fjellstrom, O.; Bizouarn, T.; Rydstrom, J. Site-directed mutagenesis of charged and potentially proton-carrying residues in the beta subunit of the proton-translocating nicotinamide nucleotide transhydrogenase from Escherichia coli. Characterization of the beta H91, beta D392, and beta K424 mutants (1999), Biochemistry, 38, 1652-1658.
[Bergkvist 2000] Bergkvist, A.; Johansson, C.; Johansson, T.; Rydström, J.; Karlsson, g. Interactions of the NADP(H)-binding domain III of proton-translocating transhydrogenase from Escherichia coli with NADP(H) and the NAD(H)-binding domain I studied by NMR and site-directed mutagenesis (2000), Biochemistry, 39, 12595-12605.
[Bizouarn 2000] Bizouarn, T.; Fjellstrom, O.; Meuller, J.; Axelsson, M.; Bergkvist, A.; Johansson, C.; Goran Karlsson, B.; Rydstrom, J. Proton translocating nicotinamide nucleotide transhydrogenase from E. coli. Mechanism of action deduced from its structural and catalytic properties (2000), Biochim. Biophys. Acta, 1457, 211-228.
[Cotton 2001] Cotton, N.P.; White, S.A.; Peake, S.J.; McSweeny, s.; Jackson, J.B. The crystal structure of an asymmetric complex of the two nucleotide binding components of proton-translocating transhydrogenase (2001), Structure, 7, 165-176.
[Bragg 2000] Bragg, P.D.; Hou, C. The presence of an aqueous cavity in the proton-pumping pathway of the pyridine nucleotide transhydrogenase of Escherichia coli is suggested by the reaction of the enzyme with sulfhydryl inhibitors (2000), Arch. Biochem. Biophys., 380, 141-150.
[Rodrigues 2001] Rodrigues, D.J.; Venning, J.D.; Quirk, P.G.; Jackson, J.B. A change in ionization of the NADP(H)-binding component (dIII) if proton-translocating transhydrogenase regulates both hydride transfer and nucleotide release (2001), Eur. J. Biochem., 268, 1430-1438.
[Oswald 2004] Oswald, C.; Johansson, T.; Tornroth, S.; Okvist, M.; Krengel, U. Crystallization and preliminary crystallographic analysis of the NAD(H)-binding domain of Escherichia coli transhydrogenase (2004), Acta Crystallogr. Sect. D, 60, 743-745.
[van Boxel 2003] van Boxel, G.I.; Quirk, P.G.; Cotton, N.P.; White, S.A.; Jackson, J.B. Glutamine 132 in the NAD(H)-binding component of proton-translocating transhydrogenase tethers the nucleotides before hydride transfer (2003), Biochemistry, 42, 1217-1226.
[Karlsson 2003] Karlsson, J.; Althage, M.; Rydstrom, J. Roles of individual amino acids in helix 14 of the membrane domain of proton-translocating transhydrogenase from Escherichia coli as deduced from cysteine mutagenesis (2003), Biochemistry, 42, 6575-6581.
[Mather 2004] Mather, O.C.; Singh, A.; van Boxel, G.I.; White, S.A.; Jackson, J.B. Active-site conformational changes associated with hydride transfer in proton-translocating transhydrogenase (2004), Biochemistry, 43, 10952-10964.
[Rodrigues 2002] Rodrigues, D.J.; Jackson, J.B. A conformational change in the isolated NADP(H)-binding component (dIII) of transhydrogenase induced by low pH: a reflection of events during proton translocation by the complete enzyme? (2002), Biochim. Biophys. Acta, 1555, 8-13.
[Althage 2004] Althage, M.; Bizouarn, T.; Kindlund, B.; Mullins, J.; Alander, J.; Rydstrom, J. Cross-linking of transmembrane helices in proton-translocating nicotinamide nucleotide transhydrogenase from Escherichia coli: implications for the structure and function of the membrane domain (2004), Biochim. Biophys. Acta, 1659, 73-82.
[Jackson 2003] Jackson, J.B. Proton translocation by transhydrogenase (2003), FEBS Lett., 545, 18-24.
[Yamaguchi 2003] Yamaguchi, M.; Stout, C.D. Essential glycine in the proton channel of Escherichia coli transhydrogenase (2003), J. Biol. Chem., 278, 45333-45339.
[Sundaresan 2005] Sundaresan, V.; Chartron, J.; Yamaguchi, M.; Stout, C.D. Conformational diversity in NAD(H) and interacting transhydrogenase nicotinamide nucleotide binding domains (2005), J. Mol. Biol., 346, 617-629.
[Brondijk 2006] Brondijk, T.H.; van Boxel, G.I.; Mather, O.C.; Quirk, P.G.; White, S.A.; Jackson, J.B. The role of invariant amino acid residues at the hydride transfer site of proton-translocating transhydrogenase (2006), J. Biol. Chem., 281, 13345-13354.
[Obiozo 2007] Obiozo, U.M.; Brondijk, T.H.; White, A.J.; van Boxel, G.; Dafforn, T.R.; White, S.A.; Jackson, J.B. Substitution of tyrosine 146 in the dI component of proton-translocating transhydrogenase leads to reversible dissociation of the active dimer into inactive monomers (2007), J. Biol. Chem., 282, 36434-36443.
[Glavas 1995] Glavas, N.A.; Hou, C.; Bragg, P.D. Involvement of histidine-91 of the beta subunit in proton translocation by the pyridine nucleotide transhydrogenase of Escherichia coli (1995), Biochemistry, 34, 7694-7702.
[Grimley 1997] Grimley, R.L.; Quirk, P.G.; Bizouarn, T.; Thomas, C.M.; Jackson, J.B. Role of methionine-239, an amino acid residue in the mobile-loop region of the NADH-binding domain (domain I) of proton-translocating transhydrogenase (1997), Biochemistry, 36, 14762-14770.
[Bizouarn 1997] Bizouarn, T.; Stilwell, S.; Venning, J.; Cotton, N.P.J.; Jackson, J.B. The pH dependences of reactions catalyzed by the complete proton-translocating transhydrogenase from Rhodospirillum rubrum, and by the complex formed from its recombinant nucleotide-binding domains (1997), Biochim. Biophys. Acta, 1322, 19-32.
[Huxley 2011] Huxley, L.; Quirk, P.G.; Cotton, N.P.J.; White, S.A.; Jackson, J.B. The specificity of proton-translocating transhydrogenase for nicotinamide nucleotides (2011), Biochim. Biophys. Acta, 1807, 85-94.
[Hutton 1994] Hutton, M.; Day, J.M.; Bizouarn, T.; Jackson, J.B. Kinetic resolution of the reaction catalysed by proton-translocating transhydrogenase from Escherichia coli as revealed by experiments with analogues of the nucleotide substrates (1994), Eur. J. Biochem., 219, 1041-1051.
[Johansson 2002] Johansson, C.; Pedersen, A.; Karlsson, B.G.; Rydstroem, J. Redox-sensitive loops D and E regulate NADP(H) binding in domain III and domain I-domain III interactions in proton-translocating Escherichia coli transhydrogenase (2002), Eur. J. Biochem., 269, 4505-4515.
[Murphy 2015] Murphy, M.P. Redox modulation by reversal of the mitochondrial nicotinamide nucleotide transhydrogenase (2015), Cell Metab., 22, 363-365 .
[Kaemaeraeinen 2017] Kaemaeraeinen, J.; Huokko, T.; Kreula, S.; Jones, P.R.; Aro, E.M.; Kallio, P. Pyridine nucleotide transhydrogenase PntAB is essential for optimal growth and photosynthetic integrity under low-light mixotrophic conditions in Synechocystis sp. PCC 6803 (2017), New Phytol., 214, 194-204 .
[Figueira 2021] Figueira, T.; Francisco, A.; Ronchi, J.; dos Santos, G.; Santos, W.; Treberg, J.; Castilho, R. NADPH supply and the contribution of NAD(P)+ transhydrogenase (NNT) to H2O2 balance in skeletal muscle mitochondria (2021), Arch. Biochem. Biophys., 707, 108934 .
[Sharaf 2017] Sharaf, M.S.; Stevens, D.; Kamunde, C. Mitochondrial transition ROS spike (mTRS) results from coordinated activities of complex I and nicotinamide nucleotide transhydrogenase (2017), Biochim. Biophys. Acta, 1858, 955-965 .
[McCambridge 2019] McCambridge, G.; Agrawal, M.; Keady, A.; Kern, P.; Hasturk, H.; Nikolajczyk, B.; Bharath, L. Saturated fatty acid activates T cell inflammation through a nicotinamide nucleotide transhydrogenase (Nnt)-dependent mechanism (2019), Biomolecules, 9, 79 .
[Chortis 2018] Chortis, V.; Taylor, A.E.; Doig, C.L.; Walsh, M.D.; Meimaridou, E.; Jenkinson, C.; Rodriguez-Blanco, G.; Ronchi, C.L.; Jafri, A.; Metherell, L.A.; Hebenstreit, D.; Dunn, W.B.; Arlt, W.; Foster, P.A. Nicotinamide nucleotide transhydrogenase as a novel treatment target in adrenocortical carcinoma (2018), Endocrinology, 159, 2836-2849 .
[Navarro 2017] Navarro, C.D.C.; Figueira, T.R.; Francisco, A.; DalBo, G.A.; Ronchi, J.A.; Rovani, J.C.; Escanhoela, C.A.F.; Oliveira, H.C.F.; Castilho, R.F.; Vercesi, A.E. Redox imbalance due to the loss of mitochondrial NAD(P)-transhydrogenase markedly aggravates high fat diet-induced fatty liver disease in mice (2017), Free Radic. Biol. Med., 113, 190-202 .
[Favia 2021] Favia, M.; Atlante, A. Cellular redox state acts as switch to determine the direction of NNT-catalyzed reaction in cystic fibrosis cells (2021), Int. J. Mol. Sci., 22, 967 .
[Ward 2020] Ward, N.P.; Kang, Y.P.; Falzone, A.; Boyle, T.A.; DeNicola, G.M. Nicotinamide nucleotide transhydrogenase regulates mitochondrial metabolism in NSCLC through maintenance of Fe-S protein function (2020), J. Exp. Med., 217, e20191689 .
[Francisco 2018] Francisco, A.; Ronchi, J.A.; Navarro, C.D.C.; Figueira, T.R.; Castilho, R.F. Nicotinamide nucleotide transhydrogenase is required for brain mitochondrial redox balance under hampered energy substrate metabolism and high-fat diet (2018), J. Neurochem., 147, 663-677 .
[Fu 2019] Fu, Q.; Ma, R.; Fioravanti, C.F. Purification of adult Hymenolepis diminuta (Cestoda) mitochondrial NADPH->NAD+ transhydrogenase (2019), J. Parasitol., 105, 321-329 .
[Santos 2017] Santos, L.R.B.; Muller, C.; de Souza, A.H.; Takahashi, H.K.; Spegel, P.; Sweet, I.R.; Chae, H.; Mulder, H.; Jonas, J.C. NNT reverse mode of operation mediates glucose control of mitochondrial NADPH and glutathione redox state in mouse pancreatic beta-cells (2017), Mol. Metab., 6, 535-547 .
[Rao 2020] Rao, K.; Shen, X.; Pardue, S.; Krzywanski, D. Nicotinamide nucleotide transhydrogenase (NNT) regulates mitochondrial ROS and endothelial dysfunction in response to angiotensin II (2020), Redox Biol., 36, 101650 .
[Padayatti 2017] Padayatti, P.S.; Leung, J.H.; Mahinthichaichan, P.; Tajkhorshid, E.; Ishchenko, A.; Cherezov, V.; Soltis, S.M.; Jackson, J.B.; Stout, C.D.; Gennis, R.B.; Zhang, Q. Critical role of water molecules in proton translocation by the membrane-bound transhydrogenase (2017), Structure, 25, 1111-1119 .